(R)-adrenaline biosynthesis in Mus musculus (Mouse)

Class: Catecholamine biosynthesis

Sub-pathway: (R)-adrenaline from (R)-noradrenaline
Step 1 of 1: Phenylethanolamine N-methyltransferase, gene Pnmt, UniProt P40935, EC 2.1.1.28
  phenylethanolamine + S-adenosyl-L-methionine => N-methylphenylethanolamine + S-adenosyl-L-homocysteine + H(+) [RHEA:12176]
  (R)-noradrenaline + S-adenosyl-L-methionine => (R)-adrenaline + S-adenosyl-L-homocysteine + H(+) [RHEA:25269] PMID:17698731
  (R)-normetanephrine + S-adenosyl-L-methionine => (R)-metanephrine + S-adenosyl-L-homocysteine + H(+) [RHEA:70683]
  (R)-octopamine + S-adenosyl-L-methionine => (R)-synephrine + S-adenosyl-L-homocysteine + H(+) [RHEA:70519]
  Function: Catalyzes the transmethylation of nonepinephrine (noradrenaline) to form epinephrine (adrenaline), using S-adenosyl-L-methionine as the methyl donor (PubMed:17698731). Other substrates include phenylethanolamine, octopamine and normetanephrine (By similarity).
  Evidence for the pathway: experimental (PMID:17698731)
